Network: CX3CR1-GNAI-AC signaling pathway
KEGG network element N01766, Homo sapiens
Type: Reference

[Definition]
CX3CL1 -> CX3CR1 -> GNAI -| ADCY

[Steps]
Step 1: CX3CL1 activates CX3CR1.
Step 2: CX3CR1 activates GNAI (GNAI1, GNAI2, GNAI3).
Step 3: GNAI inhibits ADCY (ADCY1, ADCY2, ADCY3, ADCY4, ADCY5, ADCY6, ADCY7, ADCY8, ADCY9).

[Genes]
  CX3CL1; C-X3-C motif chemokine ligand 1 (GeneID 6376)
  CX3CR1; C-X3-C motif chemokine receptor 1 (GeneID 1524)
  GNAI1; G protein subunit alpha i1 (GeneID 2770)
  GNAI2; G protein subunit alpha i2 (GeneID 2771)
  GNAI3; G protein subunit alpha i3 (GeneID 2773)
  ADCY1; adenylate cyclase 1 (GeneID 107)
  ADCY2; adenylate cyclase 2 (GeneID 108)
  ADCY3; adenylate cyclase 3 (GeneID 109)
  ADCY4; adenylate cyclase 4 (GeneID 196883)
  ADCY5; adenylate cyclase 5 (GeneID 111)
  ADCY6; adenylate cyclase 6 (GeneID 112)
  ADCY7; adenylate cyclase 7 (GeneID 113)
  ADCY8; adenylate cyclase 8 (GeneID 114)
  ADCY9; adenylate cyclase 9 (GeneID 115)

[Network maps]
  Chemokine signaling (nt06533)

[Pathways]
  Chemokine signaling pathway (hsa04062)

[References]
  Lee M et al. Tissue-specific Role of CX3CR1 Expressing Immune Cells and Their Relationships with Human Disease. Immune Netw 18:e5 (2018) doi:10.4110/in.2018.18.e5
  Oh DY and Olefsky JM. G protein-coupled receptors as targets for anti-diabetic therapeutics. Nat Rev Drug Discov 15:161-72 (2016) doi:10.1038/nrd.2015.4
